MNXR137678: NADH dehydrogenase (methylmenaquinone-7 & 4 protons)

Reaction: 4 PMF (MNXM01) [side 1] + NADH (MNXM10) [side 1] + methylmenaquinone 7 (MNXM1755) [side 1] = 4 PMF (MNXM01) [side 2] + methymenaquinol 7 (MNXM1843) [side 1] + NAD(+) (MNXM8) [side 1]
Not balanced or not checked. Transport between compartments.
Compounds:
- PMF (MNXM01; mnx:PMF), H, charge 1, SMILES [H+]
- NADH (MNXM10; chebi:57945), C21H27N7O14P2, charge -2, SMILES NC(=O)C1=CN([C@@H]2O[C@H](COP(=O)([O-])OP(=O)([O-])OC[C@H]3O[C@@H](N4C=NC5=C4N=CN=C5N)[C@H](O)[C@@H]3O)[C@@H](O)[C@H]2O)C=CC1
- methylmenaquinone 7 (MNXM1755; seedM:cpd17027)
- methymenaquinol 7 (MNXM1843; seedM:cpd17026)
- NAD(+) (MNXM8; chebi:57540), C21H26N7O14P2, charge -1, SMILES NC(=O)C1=CC=C[N+]([C@@H]2O[C@H](COP(=O)([O-])OP(=O)([O-])OC[C@H]3O[C@@H](N4C=NC5=C4N=CN=C5N)[C@H](O)[C@@H]3O)[C@@H](O)[C@H]2O)=C1
EC numbers: 1.6.5.3 (Transferred entry: 7.1.1.2)

The same reaction in each source database:
- ModelSEED rxn13729 (NADH dehydrogenase (methylmenaquinone-7 & 4 protons); NADH16): NADH [inside] + 5 H+ [inside] + methylmenaquinone 7 [inside] = NAD [inside] + 4 H+ [outside] + methymenaquinol 7 [inside]
